Organism: Talaromyces marneffei (strain ATCC 18224 / CBS 334.59 / QM 7333) (Penicillium marneffei)

Member: Elongation factor G, mitochondrial, gene mef1, UniProt B6QHL4
  Location: Mitochondrion
  Function: Mitochondrial GTPase that catalyzes the GTP-dependent ribosomal translocation step during translation elongation. During this step, the ribosome changes from the pre-translocational (PRE) to the post-translocational (POST) state as the newly formed A-site-bound peptidyl-tRNA and P-site-bound deacylated tRNA move to the P and E sites, respectively. Catalyzes the coordinated movement of the two tRNA molecules, the mRNA and conformational changes in the ribosome.
  Evidence for the pathway: by sequence model

Pathway: polypeptide chain elongation (protein biosynthesis) in Talaromyces marneffei (strain ATCC 18224 / CBS 334.59 / QM 7333) (Penicillium marneffei).
